Organism: Homo sapiens

Regulation collected from pathway and interaction resources:
- HIPK2 (Homeodomain-interacting protein kinase 2) activates [this gene product] [HPRD, PhosphoPoint, SignaLink3; PMID 12874272, 18988627, 21071413, 23331499]
- PRDM16 (Histone-lysine N-methyltransferase PRDM16) activates [this gene product] [InnateDB, SIGNOR; PMID 20661427, 19049980]
- RNF111 (E3 ubiquitin-protein ligase Arkadia) inhibits [this gene product] [NetPath, SIGNOR, SPIKE; PMID 17510063, 18451154]
- AKT1 (RAC-alpha serine/threonine-protein kinase) inhibits [this gene product] [PhosphoSite, SIGNOR, iPTMnet; PMID 19875456]
- AURKA (Aurora kinase A) inhibits [this gene product] [PhosphoSite, REACH, SIGNOR, iPTMnet; PMID 26138431]
- AR (Androgen receptor) regulates transcription of [this gene product] [HTRIdb; PMID 20610535]
- ETS1 (Protein C-ets-1) regulates transcription of [this gene product] [PAZAR, ReMap, DoRothEA confidence B; PMID 20019798]
- HNF4A (Hepatocyte nuclear factor 4-alpha) regulates transcription of [this gene product] [PAZAR, ReMap, DoRothEA confidence B; PMID 21646355]
- PPARD (Peroxisome proliferator-activated receptor delta) induces transcription of [this gene product] [ExTRI, NTNU.Curated; PMID 23052247]
- SMARCA4 (SWI/SNF-related matrix-associated actin-dependent regulator of chromatin subfamily A member 4) regulates transcription of [this gene product] [PAZAR; PMID 19505939]
- hsa-miR-155-5p targets the mRNA of [this gene product] [miRTarBase, ncRDeathDB; PMID 21062812, 21466664]
- hsa-miR-127 targets the mRNA of [this gene product] [miRTarBase; PMID 24517116]
- hsa-miR-155* targets the mRNA of [this gene product] [ncRDeathDB; PMID 21466664]
- Phosphorylation at Ser326 by AURKA [PhosphoSite, REACH, SIGNOR; PMID 26138431]
- Phosphorylation at Ser383 by AURKA [PhosphoSite, REACH, SIGNOR; PMID 26138431]
- Phosphorylation at Thr458 by AKT1 [PhosphoSite, SIGNOR; PMID 19875456]
- Binding partners, no direction known: GLI3 [HPRD, Lit-BM-17, NetPath, SPIKE, Wang; PMID 12435627]; HDAC3 [BioGRID, InnateDB; PMID 16987993, 19032343]; NCOR1 [HINT, HPRD, IntAct, SPIKE, Wang; PMID 10049357, 11430826, 14525983, 17145710]; NFIX [BioGRID, HPRD, SPIKE; PMID 9380514]; RALB [Cui2007, Wang]; SIN3A [HINT, HPRD, IntAct, SPIKE, Wang; PMID 10049357, 10823891, 11430826, 14525983, 17145710]; [this gene product] [HINT, HPRD, NetPath; PMID 10575014, 12419246, 9927733, 17469184]; SKIL [HINT, HPRD, NetPath; PMID 33961781, 9927733, 17469184]; SNW1 [HINT, HPRD, Lit-BM-17; PMID 11522815, 9569025]; UBE3A [Cui2007, Wang]

Intercellular roles and location: intracellular
NetPath pathways: Hedgehog; Transforming growth factor beta (TGF-beta) receptor
SignaLink pathways: TGF

Target: SKI
Identifier: P12755
Protein name: Ski oncogene